Oxaloglutarate (cpd03287) in ModelSEED biochemistry

formula C7H5O7, charge -3, mass 201.0; SMILES O=C([O-])CCC(C(=O)[O-])C(=O)C(=O)[O-]; InChIKey PYOHERBGXSPHQI-UHFFFAOYSA-K

Synonyms: oxalo-glutarate

KEGG C05533; MetaCyc OXALO-GLUTARATE; BiGG oxag

Formed in:
- NAD + Homoisocitrate <=> NADH + H+ + Oxaloglutarate (rxn03324, EC 1.1.1.155, 1.1.1.87)
- 2-Oxoglutarate [outside] + Oxaloglutarate [inside] <=> 2-Oxoglutarate [inside] + Oxaloglutarate [outside] (rxn09730)
Consumed in:
- H+ + Oxaloglutarate => CO2 + 2-Oxoadipate (rxn01420, EC 1.1.1.87)